Drug: Naloxone hydrochloride and pentazocine hydrochloride
KEGG drug D12492

## Properties
* Component: Naloxone hydrochloride, Pentazocine hydrochloride

## Efficacy
* Pain relief

## Interactions
* DDI search

## Products
* PENTAZOCINE AND NALOXONE (Actavis Pharma)

## Classification
* Anatomical Therapeutic Chemical (ATC) classification > N NERVOUS SYSTEM > N02 ANALGESICS > N02A OPIOIDS > N02AD Benzomorphan derivatives > N02AD51 Pentazocine and naloxone
* USP drug classification > Analgesics > Analgesics Combinations > Naloxone Hydrochloride/ Pentazocine Hydrochloride

## Comment
* ATC code: N02AD51
* Product: D12492<US>
